Left side:
- taurine [taurine zwitterion] (outside): CHEBI:507393; formula C2H7NO3S, charge 0; SMILES [NH3+]CCS(=O)(=O)[O-]
Right side:
- taurine [taurine zwitterion] (inside): CHEBI:507393; formula C2H7NO3S, charge 0; SMILES [NH3+]CCS(=O)(=O)[O-]
Reaction SMILES (left to right): [NH3+]CCS(=O)(=O)[O-]>>[NH3+]CCS(=O)(=O)[O-]
Status: approved, transport across a membrane, chemically balanced.

Enzymes curated in Swiss-Prot (20 proteins, 6 organisms):
- Homo sapiens (Human): SLC16A6, Monocarboxylate transporter 7 (O15403; physiological direction left-to-right and right-to-left; by similarity); LRRC8E, Volume-regulated anion channel subunit LRRC8E (Q6NSJ5; curator inference; PMID:24790029); LRRC8B, Volume-regulated anion channel subunit LRRC8B (Q6P9F7; curator inference; PMID:24790029); LRRC8D, Volume-regulated anion channel subunit LRRC8D (Q7L1W4; curator inference; PMID:24790029); LRRC8A, Volume-regulated anion channel subunit LRRC8A (Q8IWT6; experimental; PMID:24790029); LRRC8C, Volume-regulated anion channel subunit LRRC8C (Q8TDW0; curator inference; PMID:24790029)
- Rattus norvegicus (Rat): Lrrc8e, Volume-regulated anion channel subunit LRRC8E (Q3KRC6; by similarity); Lrrc8c, Volume-regulated anion channel subunit LRRC8C (Q498T9; by similarity); Lrrc8a, Volume-regulated anion channel subunit LRRC8A (Q4V8I7; experimental; PMID:28833202); Lrrc8d, Volume-regulated anion channel subunit LRRC8D (Q5U308; by similarity); Slc16a6, Monocarboxylate transporter 7 (Q7TMR7; physiological direction left-to-right and right-to-left; experimental; PMID:35257743)
- Bos taurus (Bovine): LRRC8C, Volume-regulated anion channel subunit LRRC8C (A5PK13; by similarity)
- Mus musculus (Mouse): Slc16a6, Monocarboxylate transporter 7 (B1AT66; physiological direction left-to-right and right-to-left; by similarity); Lrrc8b, Volume-regulated anion channel subunit LRRC8B (Q5DU41; by similarity); Lrrc8e, Volume-regulated anion channel subunit LRRC8E (Q66JT1; by similarity); Lrrc8a, Volume-regulated anion channel subunit LRRC8A (Q80WG5; by similarity); Lrrc8d, Volume-regulated anion channel subunit LRRC8D (Q8BGR2; by similarity); Lrrc8c, Volume-regulated anion channel subunit LRRC8C (Q8R502; by similarity)
- Xenopus laevis (African clawed frog): lrrc8e, Volume-regulated anion channel subunit LRRC8E (Q6NU09; by similarity)
- Xenopus tropicalis (Western clawed frog) (Silurana tropicalis): lrrc8e, Volume-regulated anion channel subunit LRRC8E (Q68F79; by similarity)

Literature: PMID:24790029, PMID:28833202

These participants make up RHEA:66328: taurine(out) = taurine(in)
